Target: SPAG7
Organism: Homo sapiens
Identifier: O75391
Protein name: Sperm-associated antigen 7

Regulation collected from pathway and interaction resources:
- Signalling regulators without a cited paper, each activates SPAG7: ARAF, STK17A [Wang]; CDK4, PRKCZ [PhosphoNetworks, Wang]
- Binding partners, no direction known: ABHD16A [HPRD, SPIKE; PMID 14667819, 16189514]

Intercellular roles and location: intracellular